Possible Homo sapiens genes, matched automatically to the figure's text: CP, CAPG, CPE

Caption: Model for the regulation of CP biosynthesis and the attachment to PG in S. aureus. The CapA1B1 tyrosine complex (blue) positively controls multiple enzymatic checkpoints to orchestrate CP biosynthesis and precursor consumption during late exponential growth phase (white box). By catalyzing tyrosine phosphorylation (blue ´P´) of biosynthetic enzymes CapE, CapO and CapM, CapA1B1 positively controls the synthesis of both soluble and lipid-linked CP precursors. The membrane-anchored component CapA1 possesses a dual function; CapA1 recognizes lipid-bound CP building blocks and catalyzes the cleavage of the pyrophosphate linkage, releasing the essential isoprenoid lipid carrier C55P. CP transfer is catalyzed by LcpC (red), which uses the ultimate peptidoglycan (PG) precursor lipid IIPG as an acceptor substrate. During exponential growth phase (grey shading), the insertion of new PG material (LIIPG) into the cell wall network is increased; UDP-GlcNAc and C55P are preferably channeled into PG and WTA biosynthesis, while CP production is low. The Ser/Thr kinase PknB (green) contributes to the control of cell wall biosynthesis and cell division. Control of CP formation during ongoing PG synthesis is achieved by PknB via Ser/Thr phosphorylation (green ´P´). PknB negatively controls the activity of the priming glycosyltransferase CapM to regulate the initial C55P-consuming reaction within the CP biosynthetic pathway. Furthermore, PknB cross-talks with the CapAB complex, thus allowing control of the CP biosynthetic machinery on multiple levels, in response to the status of PG biosynthesis. The model highlights central biosynthetic precursors as important signal molecules situated at the interface of different pathways, integrated in feedback loops to control biosyntheses and the flux of shared precursors
Paper: Coordination of capsule assembly and cell wall biosynthesis in Staphylococcus aureus. Marvin Rausch, et al. Nat Commun. 2019;10:1404. PMC6441080, F7
Pathway figure: The regulation of CP biosynthesis and the attachment to PG in S
